Thiamine diphosphate biosynthesis in Rhodospirillum rubrum (strain ATCC 11170 / ATH 1.1.1 / DSM 467 / LMG 4362 / NCIMB 8255 / S1)

Class: Cofactor biosynthesis

Member: Phosphomethylpyrimidine synthase, gene thiC (Rru_A2008), UniProt Q2RST7, EC 4.1.99.17
  5-amino-1-(5-phospho-beta-D-ribosyl)imidazole + S-adenosyl-L-methionine = 4-amino-2-methyl-5-(phosphooxymethyl)pyrimidine + CO + 5'-deoxyadenosine + formate + L-methionine + 3 H(+) [RHEA:24840]
  Cofactors: [4Fe-4S] cluster
  Evidence for the pathway: by sequence model
Member: Thiazole synthase, gene thiG (Rru_A2432), UniProt Q2RRL3, EC 2.8.1.10
  [ThiS sulfur-carrier protein]-C-terminal-Gly-aminoethanethioate + 2-iminoacetate + 1-deoxy-D-xylulose 5-phosphate = [ThiS sulfur-carrier protein]-C-terminal Gly-Gly + 2-[(2R,5Z)-2-carboxy-4-methylthiazol-5(2H)-ylidene]ethyl phosphate + 2 H2O + H(+) [RHEA:26297]
  Location: Cytoplasm
  Function: Catalyzes the rearrangement of 1-deoxy-D-xylulose 5-phosphate (DXP) to produce the thiazole phosphate moiety of thiamine. Sulfur is provided by the thiocarboxylate moiety of the carrier protein ThiS. In vitro, sulfur can be provided by H(2)S.
  Evidence for the pathway: by sequence model
